all-trans-retinoate (Homo sapiens): relations recorded in Recon X
These relations were computed from reaction records, so a cited paper may support only one of the underlying steps.

all-trans-retinoate is produced from 13-cis-retinal [PMID 10559215]; 9-cis-retinoate [PMID 9647871]; isotretinoin [PMID 1503811, 9647871, 9677409, 9806904]; retinal [PMID 1503811].
all-trans-retinoate is used to produce 1-O-all-trans-retinoyl-beta-glucuronic acid [PMID 9295054, 15117964]; 13-cis-retinal [PMID 10559215]; 9-cis-retinoate [PMID 9647871]; UDP(3-) [PMID 9295054, 15117964]; adenosine 5'-monophosphate [PMID 1503811]; all-trans-18-hydroxyretinoate [PMID 10823918, 12091498]; isotretinoin [PMID 1503811, 9647871, 9677409, 9806904]; retinal [PMID 1503811].
all-trans-retinoate reacts with UDP-alpha-D-glucuronate(3-) [PMID 9295054, 15117964]; coenzyme A(4-) [PMID 1503811].